USP2: innate immunity interactions
Curated in InnateDB. Organism: Homo sapiens.

KRT15 interacts with USP2 (physical association). pull down, T cell, embryonic kidney cell line, PMID 16189514; affinity chromatography technology, PMID 16189514
USP2 interacts with TBK1 (physical association). anti bait coimmunoprecipitation, monocyte, peripheral blood, PMID 25070846
Ubiquitination reaction involving USP2 and UBB (ubiquitination reaction). ubiquitinase assay, T cell, T-lymphocyte cell line, PMID 24816145